Dystrophin associated complex DPC (Dmd, Dtnb), brain-derived
Organism: Rattus norvegicus
Source: CORUM 5.0

Subunits:
- Dmd
- Dtnb